Lyrm1 (MGI:MGI:1921169)
GO-CAM causal activity model. Organism: Mus musculus.

Annotated activities:
- Lyrm1 has no recorded molecular function [no data found: GO_REF:0000015]
- Lyrm1 has no recorded biological process [no data found: GO_REF:0000015]
Other statements:
- Lyrm1 (located in mitochondrion) [high throughput direct assay: PMID 18614015]